Organism: Streptomycetaceae
Source: RegPrecise 3
Regulator type: Transcription factor
Genomes: Streptomyces coelicolor A3(2) (4 genes); Streptomyces avermitilis MA-4680 (4 genes); Streptomyces griseus subsp. griseus NBRC 13350 (6 genes); Streptomyces scabiei 87.22 (4 genes)
Most common sites: TGGCCAATTTGGGGAAGGTGGACT, AGTCCACCTTCCCCAAATTGGCCA, GAACCAGCCTAGCCAATCTGGCTA, TAGCCAGATTGGCTAGGCTGGTTC, TGGCCAATTCCGGGAAGGTGGACT, AGTCCACCTTCCCGGAATTGGCCA

Regulated gene orthologs, most conserved first:
- pdxR3 (Transcriptional regulator, GntR/MocR family): 4 of 4 genomes (SCO1417, SAV_980, SGR_6115, SCAB_75881)
- COG2364 (Predicted membrane protein): 4 of 4 genomes (SCO1418, SAV_7578, SGR_6114, SCAB_75871)
- COG0584 (Glycerophosphoryl diester phosphodiesterase (EC 3.1.4.46)): 3 of 4 genomes (SCO1419, SGR_6113, SCAB_75861)
- COG2270 (Permeases of the major facilitator superfamily): 3 of 4 genomes (SCO1420, SGR_6112, SCAB_75851)

Regulog: PdxR3 - Streptomycetaceae
Biological process: Pyridoxine/pyridoxal homeostasis
Regulator family: GntR/MocR
